Causal activity model. Organism: Danio rerio.

1. activity of pygma [PMID 31747538]
   is causally upstream of or within carbohydrate storage [PMID 31747538]

2. activity of pygmb [PMID 31747538]
   is causally upstream of or within carbohydrate storage [PMID 31747538]

3. activity of pygma [PMID 31747538]
   is causally upstream of or within skeletal muscle fiber development [PMID 31747538]

4. activity of pygmb [PMID 31747538]
   is causally upstream of or within skeletal muscle fiber development [PMID 31747538]

Gene products: pygma, pygmb

Model: enabled by pygma Drer